SBML model, repository sybila/bn-ck-analysis: Toll Pathway of Drosophila Signaling Pathway

Publication: PMID 23868318

A limited number of signalling pathways are involved in the specification of cell fate during the development of all animals. Several of these pathways were originally identified in Drosophila. To clarify their roles, and possible cross-talk, we have built a logical model for the nine key signalling pathways recurrently used in metazoan development. In each case, we considered the associated ligands, receptors, signal transducers, modulators, and transcription factors reported in the literature. Implemented using the logical modelling software GINsim, the resulting models qualitatively recapitulate the main characteristics of each pathway, in wild type as well as in various mutant situations (e.g. loss-of-function or gain-of-function). These models constitute pluggable modules that can be used to assemble comprehensive models of complex developmental processes. Moreover, these models of Drosophila pathways could serve as scaffolds for more complicated models of orthologous mammalian pathways. Comprehensive model annotations and GINsim files are provided for each of the nine considered pathways.

Compartments: extracellular; cytosol

Species
- Nec: symbol S_2; in extracellular; fixed. necrotic (Nec) gene codes for the serine protease inhibitor (Serpin) SPN43Ac UniProt ID: Q6V6F8 Gene Name: nec
- Slmb: symbol S_10; in extracellular; fixed. F-box protein Supernumary limbs (SLMB) UniProt ID: Q9VDE3 Gene Name: slmb Gene ID: 42504
- Toll: symbol S_1; in cytosol; initial 0; levels 0-1. Drosophila Toll receptor family Gene Name: TI Gene ID: 43222
- Tube: symbol S_3; in cytosol; initial 0; levels 0-1. Tube adaptor protein UniProt ID: P22812 Gene Name: tub Gene ID: 40554
- Spz: symbol S_4; in cytosol; initial 0; levels 0-1. Protein spaetzle of the Toll pathway ligand UniProt ID: P48607
- Pelle: symbol S_5; in cytosol; initial 0; levels 0-1. Pelle is a serine, threonine kinase. UniProt ID: Q05652 Gene Name: pll Gene ID: 432
- Dif: symbol S_6; in cytosol; initial 0; levels 0-1. dorsal-related immune responsive gene UniProt ID: P98149 Gene Name: Dif Gene ID: 35
- Dorsal: symbol S_7; in cytosol; initial 0; levels 0-1. embryonic polarity proteindorsal
- Targets: symbol S_8; in cytosol; initial 0; levels 0-1. Target nodes from the paper [1]
- Cactus: symbol S_9; in cytosol; initial 0; levels 0-1. a IkB factor Cactus UniProt ID: Q03017 Gene Name: cact Gene ID: 34969
- MyD88: symbol S_11; in cytosol; initial 0; levels 0-1. adaptor protein UniProt ID: Q7K105

Logical rules
- Toll: level 1 if S_4 = 1; otherwise 0
   inputs: Spz (activates)
   Spz activates Toll [1]
- Tube: level 1 if S_11 = 1; otherwise 0
   inputs: MyD88 (activates)
   MyD88 positively regulates Tube [1]
- Spz: level 1 if not (S_2 = 1); otherwise 0
   inputs: Nec (inhibits)
   Nec inhibits Spz [1]
- Pelle: level 1 if S_3 = 1; otherwise 0
   inputs: Tube (activates)
   Tube activates Pelle [1, 2, 3].
- Dif: level 1 if not (S_9 = 1); otherwise 0
   inputs: Cactus (inhibits)
   Cactus inhibits Dif [1, 2, 3].
- Dorsal: level 1 if not (S_9 = 1); otherwise 0
   inputs: Cactus (inhibits)
   Cactus inhibits Dorsal [1]
- Targets: level 1 if S_7 = 1 or S_6 = 1; otherwise 0
   inputs: Dif (activates), Dorsal (activates)
   Dif activates the Target nodes [1]. Dorsal activates the Target nodes [1]
- Cactus: level 1 if not (S_5 = 1 and S_10 = 1); otherwise 0
   inputs: Pelle (inhibits), Slmb (activates)
   Pelle and Slmb inhibit Cactus [1, 2, 3].
- MyD88: level 1 if S_1 = 1; otherwise 0
   inputs: Toll (activates)
   Toll activates MyD88 [1, 2, 3, 4].